Relations of Homo sapiens VRK3 in Comparative Toxicogenomics Database, through Pathway Commons
This database curates links between chemicals and genes. Its gene-to-gene pairs are inferred by rule, often only because both genes are linked to the same chemical, so the cited papers may not show a direct effect.

VRK3 has its expression controlled by INS [PMID 28628672].
VRK3 is affected by 2,3,7,8-tetrachlorodibenzodioxine [PMID 20106945, 21570461, 21632981, 22298810]; 3,3',4,4',5-pentachlorobiphenyl [PMID 19692669]; 3-isobutyl-1-methyl-7H-xanthine [PMID 28628672]; Aflatoxin B2 alpha [PMID 30157460]; CGP 52608 [PMID 28238834]; FR900359 [PMID 37730182]; Resveratrol [PMID 23557933]; Zinc deficiency [PMID 18593933]; aflatoxin B1 [PMID 27153756, 30157460]; amosite asbestos [PMID 29626692]; benzo[a]pyrene [PMID 27901495]; bisphenol F [PMID 28628672]; caffeine [PMID 35688186]; cisplatin [PMID 27392435]; cobalt dichloride [PMID 19320972]; crocidolite asbestos [PMID 29626692]; cyclosporin A [PMID 27989131]; dexamethasone [PMID 28628672]; doxorubicin [PMID 29803840]; indometacin [PMID 28628672]; methylarsonous acid [PMID 23487506]; paracetamol [PMID 22230336, 33387578]; valproic acid [PMID 17292431, 23179753, 25979313].
VRK3 is in a complex with RORA.